gabarapa (ZFIN:ZDB-GENE-030131-5174)
GO-CAM causal activity model. Organism: Danio rerio.

Annotated activities:
- gabarapa acts causally upstream of or within brain development [mutant phenotype: PMID 20111057]